Relations of Homo sapiens THRB in Comparative Toxicogenomics Database, through Pathway Commons
Gene-to-gene relations here were derived automatically, often by joining two papers through a shared chemical. They need not mean that one gene acts on the other.

THRB controls expression of ANGPTL8 [PMID 24262987]; SOD1.
THRB has its expression controlled by IL1B; NOG [PMID 27188386]; PPARA [PMID 19710929]; TGFB1 [PMID 30165855].
THRB has its state changed by ABCB1 [PMID 15861398, 25752796]; ABCG2 [PMID 19232821, 25752796]; AKR1B1 [PMID 25752796, 37257577]; AKR1C3 [PMID 19010312, 33049310]; ALDH1A1 [PMID 27793605, 31566444]; ALDH1A2 [PMID 10862743, 12547725, 16166285, 16368932, 16818722, 16982809 and 4 more]; ALDH1A3 [PMID 16207763, 16836633, 17473173, 17526768, 18831967, 21138835 and 1 more]; ALPP [PMID 1495895, 33049310]; CD36 [PMID 33049310, 35380827]; CGB3 [PMID 8263139, 33049310]; CGB5 [PMID 8263139, 33049310]; CGB8 [PMID 8263139, 33049310]; CYP17A1 [PMID 14522586, 15555913, 15562394, 15640159, 16030167, 21427057 and 3 more]; CYP19A1 [PMID 12568797, 16030167, 16054388, 33049310]; CYP1A1 [PMID 16243959, 18584933, 27137136, 33049310]; CYP1A2 [PMID 12814970, 16243959, 18584933, 27137136, 29688519, 33049310]; CYP1B1 [PMID 15479032, 16243959, 18584933, 19666078, 27137136, 29688519 and 1 more]; CYP26A1 [PMID 18059332, 31566444]; CYP26B1 [PMID 29379198, 31566444]; CYP2A13 [PMID 18584933, 27137136, 33049310]; CYP2A6 [PMID 16243959, 18584933, 27137136]; CYP2B6 [PMID 16243959, 18584933, 23249762, 23402801, 29409039]; CYP2C19 [PMID 16243959, 18584933]; CYP2C8 [PMID 16243959, 18584933]; CYP2C9 [PMID 16243959, 18584933].
THRB has its state changed by CYP2D6 [PMID 16243959, 18584933]; CYP2E1 [PMID 16243959, 18584933]; CYP3A4 [PMID 8445979, 12538616, 16243959, 18584933]; CYP3A5 [PMID 16243959, 18584933]; CYP3A7 [PMID 15985487, 16243959, 18584933, 33049310]; DIO1 [PMID 8137729, 11007966, 11806713, 13129501, 15598685, 16131326 and 17 more]; DIO2 [PMID 8137729, 11007966, 11806713, 13129501, 15598685, 16627555 and 14 more]; DIO3 [PMID 8137729, 11007966, 11806713, 13129501, 15598685, 16627555 and 13 more]; FLG [PMID 28525834, 33049310]; FSHB [PMID 8263139, 15070871, 33049310]; GH1 [PMID 17311540, 17324600, 22227104, 23402801, 24375616, 29409039 and 1 more]; GSTA1 [PMID 23650189, 33049310]; GSTA3 [PMID 18426392, 23650189, 33049310]; GSTM1 [PMID 28973306, 32734539]; GSTT1 [PMID 28973306, 32734539]; HCAR2 [PMID 16386710, 31566444]; HCAR3 [PMID 16386710, 31566444]; HMOX1 [PMID 21660147, 31566444]; HSD17B1 [PMID 16054388, 33049310]; HSD17B2 [PMID 16054388, 18855374, 33049310]; HSD17B4 [PMID 16054388, 33049310]; HSD17B7 [PMID 16054388, 33049310]; HSD3B1 [PMID 16054388, 33049310]; IGF2 [PMID 24055520, 33049310]; IL6 [PMID 33049310].
THRB has its state changed by ITGB3 [PMID 22227104]; LHB [PMID 8263139, 19439726, 22155568, 22872763, 23152920, 23433069 and 1 more]; PPARG [PMID 31566444]; PRL [PMID 2943108, 33049310]; PTGDS [PMID 16386710, 31566444]; PTGS1 [PMID 16386710, 31566444]; RDH10 [PMID 16982809, 31566444]; SDR16C5 [PMID 27793605, 31566444]; SLC22A4 [PMID 25752796, 37453608]; SLC22A5 [PMID 25752796, 37453608]; SLC22A6 [PMID 16857889, 17255469, 21244849, 27410513, 29688519]; SLC22A8 [PMID 21244849, 29688519]; SLC29A4 [PMID 25752796, 37453608]; SLC9A1 [PMID 25752796]; SLCO1B1 [PMID 20176623, 23402801, 29409039]; SLCO1B3 [PMID 20176623, 23402801, 29409039]; SLCO2B1 [PMID 11806713, 19285480, 20176623, 23402801, 29409039]; SRC [PMID 22227104, 25275301, 27254276]; STS [PMID 16054388, 33049310]; TNF [PMID 16030167, 33049310].
THRB is affected by (-)-citrinin [PMID 27481073]; (2,4,5-trichlorophenoxy)acetic acid; (S)-colchicine; 1,1,1-Trichloro-2-(o-chlorophenyl)-2-(p-chlorophenyl)ethane; 1-naphthol; 15-acetyldeoxynivalenol [PMID 27481073]; 17beta-estradiol [PMID 30165855]; 17beta-hydroxy-5alpha-androstan-3-one; 2,2',4,4'-Tetrabromodiphenyl ether [PMID 21436126, 23402801, 25544063, 27291303, 29409039, 30763833 and 1 more]; 2,2',5,5'-tetrachlorobiphenyl [PMID 31454572, 36804509]; 2,3,4,7,8-Pentachlorodibenzofuran [PMID 18795168]; 2,4,6-tribromophenol [PMID 29409039]; 2,4,6-trichlorophenol [PMID 29409039]; 2,4-D; 2,6-dichloro-4-nitroaniline; 2,6-diisopropylnaphthalene; 2-(2-amino-3-methoxyphenyl)chromen-4-one [PMID 22227104]; 2-acetamidofluorene [PMID 31077750]; 2-benzyl-4-chlorophenol; 2-naphthol; 2-phenylpropan-2-ol; 2-tert-butylhydroquinone; 3,3',5,5'-tetrabromobisphenol A [PMID 15680168, 19457453, 19672399, 29409039, 29763311, 31077750]; 3,3',5,5'-tetraiodothyroacetic acid [PMID 22227104, 31077750, 31566444]; 3,3',5-triiodo-L-thyronine [PMID 8674831, 11007966, 11577024, 12109914, 12414890, 15103026 and 42 more].
THRB is affected by 3,4-Dimethylbenzaldehyde; 3,5-di-tert-Butyl-4-hydroxybenzaldehyde; 3-acetyldeoxynivalenol [PMID 27481073]; 4'-epidoxorubicin; 4,4'-sulfonyldiphenol [PMID 29146198, 29409039, 29763311]; 4-bromophenyl 2,4-dibromophenyl ether [PMID 23402801]; 4-chloro-3,5-dimethylphenol; 4-nonylphenol [PMID 31077750]; 9-phenanthrol; Arsenic [PMID 25304211]; DDD; Delta(9)-tetrahydrocannabinol [PMID 16597638]; Flumetralin; Lactic Acid [PMID 30851411]; Melengestrol acetate; N-benzoyl-L-alanine [PMID 31566444]; N-desethylamiodarone [PMID 12538616]; Oxadiazon; PP2 [PMID 22227104]; Resveratrol [PMID 25888808]; T-2 toxin [PMID 31077750]; Testosterone propionate; Tetrachlorobisphenol A [PMID 15680168, 19457453, 29409039]; Thyroxine [PMID 16289343, 18584933, 19457453, 22227104, 23112079, 29409039 and 4 more]; Trenbolone acetate.
THRB is affected by Triiodothyronine, Reverse [PMID 21543282, 31566444]; acetochlor; acrolein [PMID 32699268]; aflatoxin B1 [PMID 20106945, 27153756]; all-trans-acitretin [PMID 31566444]; all-trans-retinoic acid [PMID 31077750, 36805303]; alpha-pinene [PMID 32699268]; amiodarone [PMID 19774075, 31077750]; amlodipine; androst-4-ene-3,17-dione; apigenin; aristolochic acid A [PMID 33212167]; belinostat [PMID 26272509, 27188386]; benzo[a]pyrene [PMID 15034205, 20064835, 20106945, 21632981, 27901495, 32234424]; bicalutamide; biochanin A; biphenyl-2-ol; bis(2-ethylhexyl) phthalate [PMID 29753845, 32201330, 35354077]; bisphenol A [PMID 12414890, 18584933, 19457453, 22227104, 28728110, 29146198 and 6 more]; bisphenol F [PMID 29146198]; butachlor; calcitriol [PMID 16002434]; camptothecin; carbaryl; chlordecone.
THRB is affected by chrysin; cisplatin [PMID 27392435]; clomiphene; coumaphos; cyclosporin A [PMID 25562108]; cyfluthrin; cyhalothrin [PMID 28531659]; daidzein [PMID 29688519]; deoxynivalenol [PMID 27481073, 31077750]; diethylstilbestrol; digitoxin; diisobutyl phthalate; dodecylamine; dorsomorphin [PMID 27188386]; doxorubicin [PMID 29803840]; emetine; entinostat [PMID 26272509, 27188386]; estrone; ethanol [PMID 28986285]; ethyl myristate; fenarimol; fenitrothion; fenobucarb; fentin chloride; fentin hydroxide.
THRB is affected by finasteride; flutamide; fulvestrant [PMID 31601247]; genistein [PMID 29688519]; hexestrol; hydroxyflutamide; imidacloprid; iprodione; kojic acid [PMID 16595896]; kresoxim-methyl; leflunomide [PMID 28988120]; levonorgestrel; mestranol; methoxyacetic acid [PMID 15103026, 18486176]; methyl laurate; metolcarb; mifepristone [PMID 17584828]; myclobutanil [PMID 28531659]; nilutamide; norethisterone; ochratoxin A [PMID 27481073]; oryzalin; ozone [PMID 32699268]; panobinostat [PMID 26272509, 27188386]; paraquat [PMID 35182771].
THRB is affected by pazopanib; pendimethalin; perfluorooctane-1-sulfonic acid; permethrin; pesticide; phenylmercury acetate [PMID 26272509, 27188386]; pirinixic acid [PMID 19710929]; polybromobiphenyl [PMID 19672399]; potassium chromate [PMID 22714537]; procymidone; propanil; propylparaben; pymetrozine; silver molecular entity [PMID 29703973]; sodium arsenite [PMID 28589171]; staurosporine; sulfasalazine [PMID 16614379]; sunitinib [PMID 31533062]; teniposide; testosterone [PMID 33359661]; tiratricol [PMID 31077750, 31566444]; tributylstannane; trichostatin A [PMID 24935251, 26272509, 27188386]; triclosan [PMID 29409039]; valproic acid [PMID 23179753, 24383497, 24935251, 25979313, 26272509, 27188386 and 2 more].
THRB is affected by vinclozolin; volatile organic compound [PMID 32699268]; zearalenone [PMID 27481073, 31077750].
THRB is in a complex with NCOA1; NCOA2; NCOR1; NCOR2.